Current and emerging therapeutic strategies targeting leukemic stem cells in AML
Decoding Leukemic Stem Cells in AML: From Identification to Targeted Eradication. Elisavet Apostolidou, et al. Diseases. 2026 Feb;14(2). PMC12939826, F2

Current and emerging therapeutic strategies targeting leukemic stem cells in AML. LSCs express multiple surface antigens (CD33, CD123, CLL-1, CD47, CD70, TIM-3) that serve as targets for immunotherapeutic approaches including antibody-drug conjugates (ADCs) such as gemtuzumab ozogamicin, tagraxofusp and pivekimab sunirine, unconjugated monoclonal antibodies, bispecific T-cell engagers (flotetuzumab, AMG 330), and CAR-T cell therapies. Immune checkpoint inhibitors targeting PD-1/PD-L1 and CD47 aim to restore anti-leukemia immunity. Epigenetic therapies include menin inhibitors (revumenib, ziftomenib) that disrupt HOXA/MEIS1-driven transcriptional programs in KMT2A-rearranged and NPM1-mutated AML, and DOT1L inhibitors (pinometostat). Apoptosis pathway inhibitors target the BCL-2 (venetoclax) and MCL-1 dependencies characteristic of LSCs. PARP inhibitors exploit DNA repair vulnerabilities. Niche-targeting strategies (CXCR4 inhibitors, E-selectin inhibitors) aim to mobilize LSCs from protective bone marrow microenvironment niches. Key translational barriers include antigen overlap with normal progenitors, antigen heterogeneity, immunosuppressive microenvironment, and LSC plasticity. (Created with Gemini)

Candidate Homo sapiens genes, from OCR of the figure and alias matching: CD33, CD47, SIRPA, CD70, CXCR4, KMT2A, HOXA9, DOT1L
Candidate Mus musculus genes, from OCR of the figure and alias matching: Cd33, Hma, Cd47, Sirpa, Cd70, Cxcr4, Kmt2a, Hoxa9, Dot1l
